Protein pupylation in Acidimicrobium ferrooxidans (strain DSM 10331 / JCM 15462 / NBRC 103882 / ICP)

Class: Protein modification

Member: Pup--protein ligase, gene pafA (Afer_0912), UniProt C7LYP9, EC 6.3.1.19
  ATP + [prokaryotic ubiquitin-like protein]-L-glutamate + [protein]-L-lysine = ADP + phosphate + N(6)-([prokaryotic ubiquitin-like protein]-gamma-L-glutamyl)-[protein]-L-lysine.
  Function: Catalyzes the covalent attachment of the prokaryotic ubiquitin-like protein modifier Pup to the proteasomal substrate proteins, thereby targeting them for proteasomal degradation. This tagging system is termed pupylation. The ligation reaction involves the side-chain carboxylate of the C-terminal glutamate of Pup and the side-chain amino group of a substrate lysine.
  Evidence for the pathway: by sequence model
